Pde4b (MGI:MGI:99557)
GO-CAM causal activity model. Organism: Mus musculus.

Annotated activities:
- Pde4b has 3',5'-cyclic-AMP phosphodiesterase activity [PMID 10213096]
- Pde4b has gamma-tubulin binding [PMID 18983980]
- Pde4b acts causally upstream of or within not smooth muscle contraction [PMID 14519662]
- Pde4b acts causally upstream of or within cellular response to lipopolysaccharide [PMID 15585880]
- Pde4b acts causally upstream of or within neutrophil chemotaxis [PMID 15585880]
- Pde4b acts causally upstream of or within neutrophil homeostasis [PMID 15585880]
- Pde4b acts causally upstream of or within leukocyte migration [PMID 15585880]
- Pde4b acts causally upstream of or within cellular response to xenobiotic stimulus [PMID 11267656]
- Pde4b has protein binding; input Pafah1b1 [PMID 18983980]
- Pde4b has protein binding; input Nde1 [PMID 18983980]
- Pde4b has protein binding; input Disc1 [PMID 18983980]
- Pde4b has protein binding; input Atf4 [PMID 18983980]
- Pde4b has protein binding; input Pde4d [PMID 18983980]
- Pde4b has protein binding; input Ndel1 [PMID 18983980]
Other statements:
- Pde4b (located in cell periphery) [PMID 18923023]
- Pde4b (located in centrosome) [PMID 18983980]
- Pde4b (located in cytosol) [PMID 23008439]
- Pde4b (located in dendritic spine) [PMID 18983980]
- Pde4b (located in excitatory synapse) [PMID 18983980]
- Pde4b (located in membrane) [PMID 23008439]
- Pde4b (located in postsynaptic density) [PMID 18983980]
- Pde4b (located in synaptic vesicle) [PMID 18983980]
- Pde4b (part of gamma-tubulin complex) [PMID 18983980]